# bifunctional NMN adenylyltransferase/nudix hydrolase
KEGG ortholog K13522
Symbol: nadM
EC: 2.7.7.1, 3.6.1.-

[Reactions catalysed]
  ATP + Nicotinamide D-ribonucleotide <=> Diphosphate + NAD+ (R00137)
  ATP + Nicotinate D-ribonucleotide <=> Diphosphate + Deamino-NAD+ (R03005)

[Pathways]
  Nicotinate and nicotinamide metabolism (map00760)
  Metabolic pathways (map01100)

[Functional classification]
  Enzymes > 2. Transferases > 2.7  Transferring phosphorus-containing groups > 2.7.7  Nucleotidyltransferases > 2.7.7.1  nicotinamide-nucleotide adenylyltransferase

[Genes in model organisms]
  Synechocystis sp. PCC 6803: slr0787

[Cross-references]
  COG: COG1056 COG1051
  GO: 0000309

[References]
  Raffaelli N et al. Synechocystis sp. slr0787 protein is a novel bifunctional enzyme endowed with both nicotinamide mononucleotide adenylyltransferase and 'Nudix' hydrolase activities. FEBS Lett 444:222-6 (1999) doi:10.1016/S0014-5793(99)00068-X
